Putative oxidoreductase FixC (Protein FixC, fixC, UniProt P68644)

Organism: Escherichia coli K-12
Cofactors: FAD

Reactions it takes part in:
FixC protein => Putative oxidoreductase FixC

Function:
Could be part of an electron transfer system required for anaerobic carnitine reduction.